# minimal PKS acyl carrier protein
KEGG ortholog K05553
Symbol: actI3, oxyC, tcmM, snoa3, aknD, mtmS

Reactions catalysed
* Acetyl-CoA + 7 Malonyl-CoA + Acyl-carrier protein <=> 3,5,7,9,11,13,15-Heptaoxo-hexadecanoyl-[acp] + 7 CO2 + 7 CoA (R06635)
* Butanoyl-CoA + 7 Malonyl-CoA + Acyl-carrier protein <=> 3,5,7,9,11,13,15-Heptaoxo-octadecanoyl-[acp] + 7 CO2 + 7 CoA (R06637)
* Malonamoyl-CoA + 8 Malonyl-CoA + Acyl-carrier protein <=> 18-Carbamoyl-3,5,7,9,11,13,15,17-octaoxooctadecanoyl-[acp] + 8 CO2 + 9 CoA (R06641)
* 10 Malonyl-CoA + Acyl-carrier protein <=> 3,5,7,9,11,13,15,17,19-Nonaoxo-eicosanoyl-[acp] + 10 CO2 + 10 CoA (R06643)
* Propanoyl-CoA + 9 Malonyl-CoA + Acyl-carrier protein <=> 3,5,7,9,11,13,15,17,19-Nonaoxo-henicosanoyl-[acp] + 9 CO2 + 9 CoA (R06644)
* Butanoyl-CoA + 9 Malonyl-CoA + Acyl-carrier protein <=> 3,5,7,9,11,13,15,17,19-Nonaoxo-docosanoyl-[acp] + 9 CO2 + 9 CoA (R06645)
* 8 Malonyl-CoA + Acyl-carrier protein <=> 3,5,7,9,11,13,15-Heptaoxo-hexadecanoyl-[acp] + 8 CO2 + 8 CoA (R09258)
* 3,5,7,9,11,13,15-Heptaoxo-hexadecanoyl-[acp] <=> 7,9,12-Octaketide intermediate 1 (R09259)
* 10 Malonyl-CoA <=> Tetracenomycin F2 + 10 CoA + 10 CO2 + 2 H2O (R10960)
* Malonamoyl-[acyl-carrier protein] + 8 Malonyl-CoA <=> 18-Carbamoyl-3,5,7,9,11,13,15,17-octaoxooctadecanoyl-[acp] + 8 CO2 + 8 CoA (R11516)

Pathways
* Tetracycline biosynthesis (map00253)
* Biosynthesis of type II polyketide backbone (map01056)
* Metabolic pathways (map01100)
* Biosynthesis of secondary metabolites (map01110)

Modules
* Type II polyketide backbone biosynthesis, acyl-CoA + malonyl-CoA => polyketide (M00778)

Functional classification
* KEGG Orthology (KO) > Brite Hierarchies > Protein families: metabolism > Lipid biosynthesis proteins
* KEGG Orthology (KO) > Brite Hierarchies > Protein families: metabolism > Polyketide biosynthesis proteins
* Lipid biosynthesis proteins > Polyketide synthase > Component type
* Polyketide biosynthesis proteins > Polyketide synthase (PKS) > Type II PKS > C7-C14 cyclized polyketide type > Octaketide PKS
* Polyketide biosynthesis proteins > Polyketide synthase (PKS) > Type II PKS > C7-C14 cyclized polyketide type > Nonaketide PKS
* Polyketide biosynthesis proteins > Polyketide synthase (PKS) > Type II PKS > C7-C14 cyclized polyketide type > Decaketide PKS

References
* Fernandez-Moreno MA et al. Nucleotide sequence and deduced functions of a set of cotranscribed genes of Streptomyces coelicolor A3(2) including the polyketide synthase for the antibiotic actinorhodin. J Biol Chem 267:19278-90 (1992) PMID:1527048
* Zhang W et al. Engineered biosynthesis of a novel amidated polyketide, using the malonamyl-specific initiation module from the oxytetracycline polyketide synthase. Appl Environ Microbiol 72:2573-80 (2006) doi:10.1128/AEM.72.4.2573-2580.2006
* Pickens LB and Tang Y. Oxytetracycline biosynthesis. J Biol Chem 285:27509-15 (2010) doi:10.1074/jbc.R110.130419
* Bibb MJ et al. Analysis of the nucleotide sequence of the Streptomyces glaucescens tcmI genes provides key information about the enzymology of polyketide antibiotic biosynthesis. EMBO J 8:2727-36 (1989) PMID:2684656
* Shen B et al. Purification and characterization of the acyl carrier protein of the Streptomyces glaucescens tetracenomycin C polyketide synthase. J Bacteriol 174:3818-21 (1992) PMID:1592832
* Ylihonko K et al. A gene cluster involved in nogalamycin biosynthesis from Streptomyces nogalater: sequence analysis and complementation of early-block mutations in the anthracycline pathway. Mol Gen Genet 251:113-20 (1996) PMID:8668120
* Lombo F et al. Characterization of Streptomyces argillaceus genes encoding a polyketide synthase involved in the biosynthesis of the antitumor mithramycin. Gene 172:87-91 (1996) PMID:8654997
